# M2: Angiotensin-converting  (ACE and ACE2)
Organism: Homo sapiens
Source: scConnect, family

Members (2):
1. ACE, ACE2